Pathway figure: Central role of the hypoxia‐inducible factor (HIF) pathway in oxygen homeostasis
Paper: Cellular Signalling Networks in High Altitude Pulmonary Hypertension: From Canonical Pathways to Emerging Targets. Sheng Ding, et al. Cell Prolif. 2026 Apr;59(4). PMC13052123, F2
Text mining of the figure suggests these Homo sapiens genes: VHL, VEGFA, BMP4, STIM1, TRPC1

Caption: The central role of the hypoxia‐inducible factor (HIF) pathway in oxygen homeostasis. Under hypoxic conditions, the HIF‐α subunit is stabilised and dimerizes with HIF‐1β to form the active transcription factor. The primary HIF isoforms, HIF‐1 and HIF‐2, regulate distinct sets of target genes to coordinate cellular adaptation, including metabolic reprogramming and erythropoiesis. This response is critical for survival in low‐oxygen environments but can also contribute to pathological processes of HAPH
